(1S,2S,4R)-Iso-dihydrocarveol (cpd08253) in ModelSEED biochemistry

formula C10H18O, charge 0, mass 154.0; SMILES C=C(C)[C@@H]1CC[C@H](C)[C@@H](O)C1; InChIKey KRCZYMFUWVJCLI-AEJSXWLSSA-N

Synonyms: (1S,2S,4R)-isodihydrocarveol; (1S,2S,4R)-p-menth-8-en-2-ol; (1S,2S,5R)-2-methyl-5-(prop-1-en-2-yl)cyclohexanol; (1S,2S,5R)-5-isopropenyl-2-methylcyclohexanol

KEGG C11399; MetaCyc CPD-10029; ChEBI 50233

Formed in:
- NADPH + (R)-(+)-Citronellal => NADP + H+ + (1S,2S,4R)-Iso-dihydrocarveol (rxn35774, EC 1.1.1.71)
- NADH + (R)-(+)-Citronellal => NAD + H+ + (1S,2S,4R)-Iso-dihydrocarveol (rxn35775, EC 1.1.1.71)
- NADPH + (S)-(-)-Citronellal => NADP + H+ + (1S,2S,4R)-Iso-dihydrocarveol (rxn35776, EC 1.1.1.71)
- NADH + (S)-(-)-Citronellal => NAD + H+ + (1S,2S,4R)-Iso-dihydrocarveol (rxn35777, EC 1.1.1.71)
- NADPH + Decanal => NADP + 3 H+ + (1S,2S,4R)-Iso-dihydrocarveol (rxn35778, EC 1.1.1.71)
- NADH + Decanal => NAD + 3 H+ + (1S,2S,4R)-Iso-dihydrocarveol (rxn35779, EC 1.1.1.71)
- NADPH + H+ + Geranial => NADP + (1S,2S,4R)-Iso-dihydrocarveol (rxn35780, EC 1.1.1.71)
- NADH + H+ + Geranial => NAD + (1S,2S,4R)-Iso-dihydrocarveol (rxn35781, EC 1.1.1.71)
Consumed in:
- (1S,2S,4R)-Iso-dihydrocarveol => 2 H+ + (1S,4R)-Iso-dihydrocarvone (rxn04248, EC 1.1.1.296)
- NADP + (1S,2S,4R)-Iso-dihydrocarveol => NADPH + H+ + 4-isopropylcyclohexenecarbaldehyde (rxn35772, EC 1.1.1.71)
- NAD + (1S,2S,4R)-Iso-dihydrocarveol => NADH + H+ + 4-isopropylcyclohexenecarbaldehyde (rxn35773, EC 1.1.1.71)
- NAD + (1S,2S,4R)-Iso-dihydrocarveol <=> NADH + H+ + (1S,4R)-Iso-dihydrocarvone (rxn39698)